interleukin 3 (IL3)
Organism: Homo sapiens

Receptors in cell-cell communication lists:
- IL3RA (Interleukin-3 receptor subunit alpha): listed by Kirouac 2010